2-deoxy-D-ribose 1-phosphate degradation in Listeria innocua serovar 6a (strain ATCC BAA-680 / CLIP 11262)

Class: Carbohydrate degradation

Sub-pathway: D-glyceraldehyde 3-phosphate and acetaldehyde from 2-deoxy-alpha-D-ribose 1-phosphate
Step 1 of 2: Phosphopentomutase, gene deoB (lin2068), UniProt Q92A54, EC 5.4.2.7
  2-deoxy-alpha-D-ribose 1-phosphate = 2-deoxy-D-ribose 5-phosphate [RHEA:27658]
  alpha-D-ribose 1-phosphate = D-ribose 5-phosphate [RHEA:18793]
  Cofactors: Mn(2+)
  Location: Cytoplasm
  Function: Isomerase that catalyzes the conversion of deoxy-ribose 1-phosphate (dRib-1-P) and ribose 1-phosphate (Rib-1-P) to deoxy-ribose 5-phosphate (dRib-5-P) and ribose 5-phosphate (Rib-5-P), respectively.
  Evidence for the pathway: by sequence model
Step 2 of 2: Deoxyribose-phosphate aldolase, gene deoC (lin2103), UniProt Q92A19, EC 4.1.2.4
  2-deoxy-D-ribose 5-phosphate = D-glyceraldehyde 3-phosphate + acetaldehyde [RHEA:12821]
  Location: Cytoplasm
  Function: Catalyzes a reversible aldol reaction between acetaldehyde and D-glyceraldehyde 3-phosphate to generate 2-deoxy-D-ribose 5-phosphate.
  Evidence for the pathway: by sequence model
